dicarbine
Mus musculus, Comparative Toxicogenomics Database, MeSH C100106

Interactions in context:
- dicarbine inhibits the reaction [Doxorubicin results in increased activity of CASP3 protein] (PMID 17481927)
- dicarbine inhibits the reaction [Doxorubicin results in increased activity of CASP9 protein] (PMID 17481927)
